slc41a1 (ZFIN:ZDB-GENE-030131-4700)
Organism: Danio rerio
Type: Gene Ontology causal activity model

Annotated activities:
- slc41a1 acts causally upstream of or within chordate embryonic development [mutant phenotype: PMID 23661805]
- slc41a1 acts causally upstream of or within pronephros development [mutant phenotype: PMID 23661805]
- slc41a1 acts causally upstream of or within magnesium ion homeostasis [mutant phenotype: PMID 30417250]